Reaction: O2 + 4-Methylcatechol <-> 2 H2O + Oxidized donor (SABIO-RK)

Thermus thermophilus: laccase (EC 1.10.3.2), D2KMW3. Source: Expression, refolding, and characterization of a small laccase from Thermus thermophilus HJ6 (PMID 26073095).
  O2 + 4-Methylcatechol => H2O + Oxidized donor; cofactor Cu2+; rate law Michaelis-Menten; recombinant; pH 4.5, 75 °C; Km(4-Methylcatechol) 0.00096 M, kcat 1.48 s^-1, kcat/Km(4-Methylcatechol) 1540 M^-1 s^-1